FAHD1
Organism: Homo sapiens
Identifier: Q6P587
Protein name: Oxaloacetate tautomerase FAHD1, mitochondrial

Regulation collected from pathway and interaction resources:
- STAT6 (Signal transducer and activator of transcription 6) regulates transcription of FAHD1 [PAZAR; PMID 21828071]

Intercellular roles and location: intracellular